N-tetracosanoyl-taurine (cpd37359) in ModelSEED biochemistry

formula C26H52NO4S, charge -1; SMILES CCCCCCCCCCCCCCCCCCCCCCCC(=O)NCCS(=O)(=O)[O-]; InChIKey DDCFSFYOVZMRHL-UHFFFAOYSA-M

Synonyms: 2-(tetracosanoylamino)ethane-1-sulfonate; N-lignoceroyl-taurine(1-); N-lignoceroyltaurine(1-); N-tetracosanoyl-taurine(1-)

ChEBI 132049

Formed in:
- Taurine + Lignoceroyl-CoA <=> CoA + H+ + N-tetracosanoyl-taurine (rxn52893)
Consumed in:
- H2O + N-tetracosanoyl-taurine <=> Taurine + tetracosanoate (rxn55406)